Reaction catalysed:
- a beta-D-galactosyl-(1->3)-N-acetyl-beta-D-glucosaminyl derivative + GDP-beta-L-fucose = an alpha-L-Fuc-(1->2)-beta-D-Gal-(1->3)-beta-D-GlcNAc derivative + GDP + H(+)
Rhea reactions: a beta-D-Gal-(1->3)-beta-D-GlcNAc-(1->3)-beta-D-Gal-(1->4)-beta-D-Glc-(1<->1')-Cer(d18:1(4E)) + GDP-beta-L-fucose = alpha-L-fucosyl-(1->2)- beta-D-galactosyl-(1->3)-N-acetyl-beta-D-glucosaminyl-(1->3)-beta-D-galactosyl-(1->4)-beta-D-glucosyl-(1<->1')-N-acylsphing-4-enine + GDP + H(+) (RHEA:32175); a beta-D-galactosyl-(1->3)-N-acetyl-beta-D-glucosaminyl derivative + GDP-beta-L-fucose = an alpha-L-Fuc-(1->2)-beta-D-Gal-(1->3)-beta-D-GlcNAc derivative + GDP + H(+) (RHEA:50664)
Pathways recorded on its proteins:
- Protein modification; protein glycosylation (31)

Swiss-Prot proteins (32 in 24 organisms):
- Alouatta belzebul (Red-handed howler monkey): FUT1 (Q866E1)
- Alouatta caraya (Black howler monkey): FUT1 (Q866E4)
- Aotus azarae (Azara's night monkey) (Simia azarae): FUT1 (Q866E6)
- Aotus nancymaae (Ma's night monkey): FUT1 (Q866E7)
- Ateles belzebuth (White-bellied spider monkey): FUT1 (Q866C7)
- Bos taurus (Bovine): FUT1 (F6Q1T7), FUT2 (Q28113)
- Dictyostelium discoideum (Social amoeba): pgtA (Q54QG0)
- Gorilla gorilla gorilla (Western lowland gorilla): FUT1 (Q9TUD4), FUT2 (O77486)
- Homo sapiens (Human): FUT1 (P19526), FUT2 (Q10981)
- Hylobates lar (Lar gibbon) (White-handed gibbon): FUT2 (Q9TTC7)
- Lagothrix lagotricha (Brown woolly monkey) (Humboldt's woolly monkey): FUT1 (Q866C9)
- Leontocebus fuscicollis (Brown-mantled tamarin) (Saguinus fuscicollis): FUT1 (Q866D2)
- Leontopithecus chrysomelas (Golden-headed lion tamarin) (Midas chrysomelas): FUT1 (Q866D6)
- Mico humeralifer (Black and white tassel-ear marmoset) (Callithrix humeralifera): FUT1 (Q866D9)
- Mus musculus (Mouse): Fut1 (O09160), Fut2 (Q9JL27)
- Oryctolagus cuniculus (Rabbit): FUT1 (Q10979), FUT2 (Q10983)
- Pan troglodytes (Chimpanzee): FUT1 (Q9TUD6), FUT2 (O77485)
- Plecturocebus brunneus (Brown titi monkey) (Callicebus brunneus): FUT1 (Q866C5)
- Pongo pygmaeus (Bornean orangutan): FUT2 (O77487)
- Rattus norvegicus (Rat): Fut1 (Q10980), Fut2 (Q10984)
- Saimiri boliviensis boliviensis (Bolivian squirrel monkey): FUT1 (Q866F0)
- Saimiri sciureus (Common squirrel monkey): FUT1 (Q866F1)
- Sapajus apella (Brown-capped capuchin) (Cebus apella): FUT1 (Q866E8)
- Sus scrofa (Pig): FUT1 (Q29043), FUT2 (Q10982)

This is EC 2.4.1.69, type 1 galactoside alpha-(1,2)-fucosyltransferase.
Other names: alpha-(1->2)-L-fucosyltransferase; alpha-2-fucosyltransferase; alpha-2-L-fucosyltransferase; beta-galactoside alpha1->2 fucosyltransferase; blood group H alpha-2-fucosyltransferase; blood-group substance H-dependent fucosyltransferase; galactoside 2-alpha-L-fucosyltransferase; guanosine diphosphofucose-beta-D-galactosyl-alpha-2-L-fucosyltransferase; guanosine diphosphofucose-galactoside 2-L-fucosyltransferase; guanosine diphosphofucose-galactosylacetylglucosaminylgalactosylglucosylceramide alpha-L-fucosyltransferase; guanosine diphosphofucose-glycoprotein 2-alpha-fucosyltransferase; guanosine diphosphofucose-glycoprotein 2-alpha-L-fucosyltransferase; secretor-type beta-galactoside alpha1->2 fucosyltransferase
Class: Transferases (EC 2.-.-.-) > Glycosyltransferases (EC 2.4.-.-) > Hexosyltransferases (EC 2.4.1.-)
Comments:
- The enzyme acts on a glycoconjugates where the substituent group is a glycoprotein or glycosphingolipid.
- The recognized moiety of the substrate is known as a type 1 histo-blood group antigen precursor disaccharide, and the action of the enzyme produces an H type 1 antigen.
- The enzyme from the bacterium Helicobacter pylori cannot act on type 2 substrates (see EC 2.4.1.344).
- Formerly EC 2.4.1.89.
